A biochemical reaction

Equation
(R)-2-Ethylmalate + CoA <=> Acetyl-CoA + H2O + 2-Oxobutanoate

Compounds
* H2O (C00001, H2O)
* CoA (C00010, C21H36N7O16P3S)
* Acetyl-CoA (C00024, C23H38N7O17P3S)
* 2-Oxobutanoate (C00109, C4H6O3)
* (R)-2-Ethylmalate (C02488, C6H10O5)

Substrate-product pairs
* CoA / Acetyl-CoA (RC00004)
* 2-Oxobutanoate / (R)-2-Ethylmalate (RC00067)
* Acetyl-CoA / (R)-2-Ethylmalate (RC02754)

Pathways
* Pyruvate metabolism (map00620)

The reaction described above: acetyl-CoA:2-oxobutanoate C-acetyltransferase (thioester-hydrolysing, carboxymethyl-forming)
KEGG reaction R00998
Also called: (R)-2-ethylmalate 2-oxobutanoyl-lyase (CoA-acylating)

Enzymes
* 4.1.3.34 citryl-CoA lyase (EC 2.3.3.6)

Comment
* multi-step reaction

Cross-references
* RHEA: 23043
